hemL
Escherichia coli K-12 MG1655, RegulonDB 14.5

Location: 173602-174882, reverse strand
Promoter sequences: the transcription start is the capital letter

Genes in order:
1. hemL (b0154): glutamate-1-semialdehyde 2,1-aminomutase

Transcription units:
- hemL, from promoter hemLp1 (sigma28), start -20 from hemL, sequence gatgtttgacgagtatttaacttgttatgaataacatagaatagcagccattcactttttCtacgaatcaggaaccctcca. Weak evidence.
- hemL, from promoter hemLp2 (sigma28), start -59 from hemL, sequence tactctaagaaatcaggattgcaccagtacaagcagcctgatgtttgacgagtatttaacTtgttatgaataacatagaat. Weak evidence.
- hemL, from promoter hemLp (sigma28), start -39 from hemL, sequence gcaccagtacaagcagcctgatgtttgacgagtatttaacttgttatgaataacatagaaTagcagccattcactttttct; activated by PhoP-phosphorylated; repressed by PdhR. Weak evidence.
